Fluvoxamine
organism not stated, Comparative Toxicogenomics Database, MeSH D016666

Fluvoxamine results in decreased activity of protein:
- CYP1A2 (PMID 11145498)

Interactions in context:
- CYP2D6 protein affects the metabolism of Fluvoxamine (PMID 11673748)
- Fluvoxamine binds to and results in increased activity of SIGMAR1 protein (PMID 20148109)
